Data on one enzyme class from the literature (BRENDA)
Reaction: a 3'-half-tRNA molecule with a 5'-OH end + a 5'-half-tRNA molecule with a 2',3'-cyclic phosphate end = a mature tRNA molecule containing a 2'-5'-phosphodiester bond

Gao, Y.G.; Yao, M.; Okada, A.; Tanaka, I. The structure of Pyrococcus horikoshii 2'-5' RNA ligase at 1.94 A resolution reveals a possible open form with a wider active-site cleft (2006), Acta Crystallogr. Sect. F, 62, 1196-1200.
Organisms: Pyrococcus horikoshii, Pyrococcus horikoshii OT-3
Reaction and mechanism: a 3'-half-tRNA molecule with a 5'-oH end + a 5'-half-tRNA molecule with a 2',3'-cyclic phosphate end = a mature tRNA molecule containing a 2'-5'-phosphodiester bond (ligation reaction is dependent on GTP) [Pyrococcus horikoshii]
Crystal structure: crystal structure solved at 1.94 A resolution, structural comparison wuth the 2',5' RNA ligase from Thermus thermophilus [Pyrococcus horikoshii]
Cloning: expression in Escherichia coli [Pyrococcus horikoshii]

Kanai, A.; Sato, A.; Fukuda, Y.; Okada, K.; Matsuda, T.; Sakamoto, T.; Muto, Y.; Yokoyama, S.; Kawai, G.; Tomita, M. Characterization of a heat-stable enzyme possessing GTP-dependent RNA ligase activity from a hyperthermophilic archaeon, Pyrococcus furiosus (2009), RNA, 15, 420-431.
Organisms: Pyrococcus furiosus
Natural substrates and products: a 3'-half-tRNA molecule with a 5'-OH end + a 5'-half-tRNA molecule with a 2',3'-cyclic phosphate end -> a mature tRNA molecule containing a 2'-5'-phosphodiester bond
Substrates and products: a 3'-half-tRNA molecule with a 5'-OH end + a 5'-half-tRNA molecule with a 2',3'-cyclic phosphate end -> a mature tRNA molecule containing a 2'-5'-phosphodiester bond (synthetic tRNA halves bearing 2',3'-cyclic phosphate and 5'-OH termini are substrates for the ligation reaction in vitro. The activity is dependent on GTP. The GTP structure is important but GTP hydrolysis is not required for the reaction, and GTPgammaS enhances the tRNA ligation activity. GTP is specific and indispensable for the tRNA ligation reaction. ATP, CTP, UTP, dATP, and dGTP cannot substitute for GTP. Neither GDP nor GMP enhance the ligation activity. The enzyme cleaves a 2',3'-cyclic phosphate group to produce a 2'-phosphate group at the 3' terminus of an RNA oligomer; product: the ligation product is unstable during in vitro reaction)
Activators (+): GTP (the activity is dependent on GTP. The GTP structure is important but GTP hydrolysis is not required for the reaction, and GTPgammaS enhances the tRNA ligation activity. GTP is specific and indispensable for the tRNA ligation reaction. ATP, CTP, UTP, dATP, and dGTP cannot substitute for GTP. Neither GDP nor GMP enhance the ligation activity)
pH optimum: 7.2 (assay at)
Temperature optimum: 60 °C (assay at)
Cloning: overexpression of recombinant C-terminal His-tagged protein

Enzyme: EC 6.5.1.B3: 2'-5' RNA ligase (GTP-activated).
Class: Ligases > Forming phosphoric-ester bonds > Ligases that form phosphoric-ester bonds (only sub-subclass identified to date)
Synonyms: GTP-dependent RNA ligase, PF0027, PH0099
Gao 2006, Protein: PH0099 (O57823) [Pyrococcus horikoshii, Pyrococcus horikoshii OT-3]
Gao 2006, Names used: PH0099 [Pyrococcus horikoshii]
Kanai 2009, Protein: PF0027 (Q8U4Q3)
Kanai 2009, Names used: GTP-dependent RNA ligase; PF0027